Parathyroid Hormone-Related Protein Specifies the Mammary Mesenchyme and Regulates Embryonic Mammary Development
Parathyroid Hormone-Related Protein Specifies the Mammary Mesenchyme and Regulates Embryonic Mammary Development. Minoti Hiremath, et al. J Mammary Gland Biol Neoplasia. ;18(2):171-177. PMC3696739, F3

PTHrP is secreted from the mammary epithelium (pink) and acts on the mammary mesenchyme (blue) to activate signaling via β-catenin. This pathway directs sexual dimorphism, in part via regulation of AR expression, and possibly regulates the response to BMP signaling. PTHrP signaling, via PTHR1, also upregulates BMPR1a and sensitizes mammary mesenchymal cells to BMP4, possibly upregulating BMP signaling in the mammary mesenchyme. This pathway is required for bud outgrowth, via MMP2 and for inhibiting hair folliculogenesis in the nipple, via Msx2. PTHrP signaling also maintains mammary epithelial identity via signaling in the mammary mesenchyme, although the exact mechanism remains unknown.

Possible Homo sapiens genes, matched automatically to the figure's text: MSX2, BMPR1A, CTNNB1, MMP2, AR
